ZNF718: pathway-derived functional interactions
Reactome functional interaction network. Organism: Homo sapiens.

ZNF718 is acted on by [expression control] BCL11A, CEBPB, CTCF, ELF1, EP300, ESR1, FOS, FOSL1, FOXA1, GATA2, IRF1, IRF3, JUN, KAT2A, MAFF, MAFK, MXI1, MYC, NELFE, NFYA, NFYB, NR2C2, NR3C1, NRF1, RAD21, SIN3A, SMARCA4, SMARCB1, SP1, SP2, SPI1, SREBF1, SREBF2, STAT1, STAT2, STAT3, SUPT20H, TAL1, USF2, ZNF274, ZZZ3.